Organism: Homo sapiens

Complexes listed under this subunit:
FANCG, FANCA, [this subunit], FAAP100, FAAP20, FANCB, FANCE, FANCF [KEGG-MEDICUS]
FA complex (Fanconi anemia complex), cytoplasmic: FANCG, FANCA, [this subunit], FANCF [CORUM, Compleat; PMID 15082718]
FA core complex 1 (Fanconi anemia core complex 1): FANCG, FANCA, [this subunit], FANCE, FANCF [CORUM, Compleat; PMID 12093742, 15082718]

Subunit: FANCC